Organism: Prochlorococcus marinus (strain SARG / CCMP1375 / SS120)

Sub-pathway: L-leucine from 3-methyl-2-oxobutanoate
Step 1 of 4: 2-isopropylmalate synthase, gene leuA (Pro_1134), UniProt Q7VBG1, EC 2.3.3.13
  3-methyl-2-oxobutanoate + acetyl-CoA + H2O = (2S)-2-isopropylmalate + CoA + H(+) [RHEA:21524]
  Cofactors: Mn(2+)
  Location: Cytoplasm
  Evidence for the pathway: by sequence model
Step 2 of 4: 3-isopropylmalate dehydratase large subunit, gene leuC (Pro_0288), UniProt Q7VDT0, EC 4.2.1.33
  (2R,3S)-3-isopropylmalate = (2S)-2-isopropylmalate [RHEA:32287]
  Cofactors: [4Fe-4S] cluster
  Function: Catalyzes the isomerization between 2-isopropylmalate and 3-isopropylmalate, via the formation of 2-isopropylmaleate.
  Evidence for the pathway: by sequence model
Step 3 of 4: 3-isopropylmalate dehydrogenase, gene leuB (Pro_0862), UniProt Q7VC80, EC 1.1.1.85
  (2R,3S)-3-isopropylmalate + NAD(+) = 4-methyl-2-oxopentanoate + CO2 + NADH [RHEA:32271]
  Cofactors: Mg(2+), Mn(2+)
  Location: Cytoplasm
  Function: Catalyzes the oxidation of 3-carboxy-2-hydroxy-4-methylpentanoate (3-isopropylmalate) to 3-carboxy-4-methyl-2-oxopentanoate. The product decarboxylates to 4-methyl-2 oxopentanoate.
  Evidence for the pathway: by sequence model

Pathway: L-leucine biosynthesis (amino-acid biosynthesis) in Prochlorococcus marinus (strain SARG / CCMP1375 / SS120).
